S-adenosyl-L-methionine biosynthesis in Prochlorococcus marinus (strain MIT 9303)

Class: Amino-acid biosynthesis

Sub-pathway: S-adenosyl-L-methionine from L-methionine
Step 1 of 1: S-adenosylmethionine synthase, gene metK (P9303_22181), UniProt A2CBU3, EC 2.5.1.6
  L-methionine + ATP + H2O = S-adenosyl-L-methionine + phosphate + diphosphate [RHEA:21080]
  Cofactors: Mg(2+), K(+)
  Location: Cytoplasm
  Function: Catalyzes the formation of S-adenosylmethionine (AdoMet) from methionine and ATP. The overall synthetic reaction is composed of two sequential steps, AdoMet formation and the subsequent tripolyphosphate hydrolysis which occurs prior to release of AdoMet from the enzyme.
  Evidence for the pathway: by sequence model
